DNA-directed RNA polymerase subunit B
KEGG ortholog K13798
Symbol: rpoB
EC: 2.7.7.6

Pathways:
  RNA polymerase (map03020)

Functional classification:
  KEGG Orthology (KO) > Brite Hierarchies > Protein families: genetic information processing > Transcription machinery
  Enzymes > 2. Transferases > 2.7  Transferring phosphorus-containing groups > 2.7.7  Nucleotidyltransferases > 2.7.7.6  DNA-directed RNA polymerase
  Transcription machinery > Prokaryotic type > Archaeal type > RNA polymerase > Core subunits
  RNA polymerases [br01611.html] > RNA polymerases in prokaryotes and eukaryotes

Cross-references:
  COG: COG0085
  GO: 0003899

References:
  Puhler G et al. Organization and nucleotide sequence of the genes encoding the large subunits A, B and C of the DNA-dependent RNA polymerase of the archaebacterium Sulfolobus acidocaldarius. Nucleic Acids Res 17:4517-34 (1989) PMID:2501756
  Hirata A and Murakami KS. Archaeal RNA polymerase. Curr Opin Struct Biol 19:724-31 (2009) doi:10.1016/j.sbi.2009.10.006
